Type: synthetic organic

Targets:
- δ receptor [OPRD1] (agonist; pKi 7.7; human; PMID 24713140)
- κ receptor [OPRK1] (agonist; pKi 8.6; human; PMID 24713140)
- κ receptor [Oprk1] (agonist; pKi 7.2; rat; PMID 24713140)
- μ receptor [OPRM1] (agonist; pKi 9.1; human; PMID 24713140)
- μ receptor [Oprm1] (agonist; pKi 8.6; rat; PMID 24713140)
- NOP receptor [OPRL1] (agonist; pKi 9.1; human; PMID 24713140)
- NOP receptor [OPRL1] (agonist; pEC50 7.9; human; PMID 24713140)
- NOP receptor [Oprl1] (agonist; pKi 9.0; rat; PMID 24713140)

Ligand: cebranopadol